# Bornane-2,6-dione
KEGG compound C20320
Also called: 6-Oxocamphor

[Properties]
Formula: C10H14O2
Exact mass: 166.0994
Mol weight: 166.22

[Reactions]
Bornane-2,6-dione + H2O <=> [(1S)-4-Hydroxy-2,2,3-trimethylcyclopent-3-enyl]acetate (R10051, EC 3.7.1.18)
(+)-6-endo-Hydroxycamphor <=> Bornane-2,6-dione (R13094)
(+)-6-exo-Hydroxycamphor <=> Bornane-2,6-dione (R13095)

[Pathways]
Pinene, camphor and geraniol degradation (map00907)

[Cross-references]
PubChem: 163312058
